UMP biosynthesis via salvage pathway in Vibrio campbellii (strain ATCC BAA-1116)

Class: Pyrimidine metabolism

Sub-pathway: UMP from uridine
Step 1 of 1: Uridine kinase, gene udk (VIBHAR_02924), UniProt A7MVE7, EC 2.7.1.48
  uridine + ATP = UMP + ADP + H(+) [RHEA:16825]
  cytidine + ATP = CMP + ADP + H(+) [RHEA:24674]
  Location: Cytoplasm
  Evidence for the pathway: by sequence model
